GPR6
Class: G protein-coupled receptor
Family: Class A Orphans with emerging pharmacology
Genes: human GPR6; mouse Gpr6; rat Gpr6

Ligands:
1. Endogenous: sphingosine 1-phosphate (agonist, full agonist; pEC50 7.2-7.7; mouse; PMID 12220620, 14592418)
2. example 31 [WO2018183145] (agonist, inverse agonist; pEC50 7.1; human)
3. example 494 [WO2014028479] parent molecule (agonist, inverse agonist; pIC50 8.7; human)
4. solengepras (agonist, inverse agonist; pKi 8.0; human; PMID 33861086)
5. AF64394 (antagonist, inverse agonist; pIC50 5.1; human; PMID 25442311)